# LMNA (lamin A/C)

Organism: Homo sapiens
Source: PhosphoSitePlus regulatory sites

Modified sites with a known effect (15):
- T10 phosphorylation: TPSQRRAtRSGAQAS | function: molecular association, regulation | protein binding: lamin A/C (disrupted) | PMID 35839855
- S12 phosphorylation: SQRRATRsGAQASST | function: molecular association, regulation | protein binding: lamin A/C (disrupted) | PMID 35839855
- T19 phosphorylation: SGAQASStPLSPTRI | function: molecular association, regulation | process: cell cycle regulation | protein binding: lamin A/C (disrupted) | note: dominant negative mitotic affects, and mitotic assembly and disassembly of lamin | PMID 35839855; 7925482
- S22 phosphorylation: QASSTPLsPTRITRL | function: activity, induced; molecular association, regulation; intracellular localization | process: cell cycle regulation; cytoskeletal reorganization | protein binding: lamin A/C (disrupted) | note: dominant negative mitotic affects, and mitotic assembly and disassembly of lamin | PMID 18815303; 19165338; 24582498; 24741066; 31511386; 34806324; 35839855; 36695453; 7925482
- Y45 phosphorylation: LNDRLAVyIDRVRSL | domain Filament | function: molecular association, regulation; intracellular localization | process: chromatin organization, altered; cell motility, induced; DNA repair, inhibited | protein binding: lamin A/C (disrupted) | PMID 34385357
- K201 sumoylation: ENRLQTMkEELDFQK | domain Filament | function: intracellular localization | note: increased cell death | PMID 18606848
- S390 phosphorylation: EEERLRLsPSPTSQR | function: activity, induced; intracellular localization; phosphorylation | process: chromatin organization, altered; DNA repair, inhibited | note: induces H2AX phosphorylation; nuclear lamin disassemby | PMID 18815303; 37378334
- S392 phosphorylation: ERLRLSPsPTSQRSR | function: activity, induced; protein degradation; molecular association, regulation; intracellular localization | process: cell cycle regulation | note: dominant negative mitotic affects, and mitotic assembly and disassembly of lamin | PMID 18815303; 24741066; 30190500; 7925482
- S395 phosphorylation: RLSPSPTsQRSRGRA | function: phosphorylation | note: primes S392 for phosphorylation | PMID 37788673
- S403 phosphorylation: QRSRGRAsSHSSQTQ | function: intracellular localization | note: nuclear transport of lamin | PMID 7925482
- S404 phosphorylation: RSRGRASsHSSQTQG | function: protein degradation; molecular association, regulation; intracellular localization | process: cell cycle regulation; transcription, inhibited | protein binding: 14-3-3 beta (induced) | PMID 23430973; 7925482
- S525 phosphorylation: NTWGCGNsLRTALIN | domain LTD | process: cytoskeletal reorganization | note: affects perinuclear assembly, dissasembly of lamin | PMID 7925482
- S628 phosphorylation: TVTRSYRsVGGSGGG | function: molecular association, regulation; intracellular localization | note: regulate assembly of lamin A | PMID 24741066
- S652 phosphorylation: SYLLGNSsPRTQSPQ | function: activity, induced; intracellular localization | note: nuclear lamin disassemby | PMID 18815303
- S657 phosphorylation: NSSPRTQsPQNCSIM | function: activity, induced; intracellular localization | note: nuclear lamin disassemby | PMID 18815303

Protein type: Cytoskeletal
UniProt: P02545
